3-phenyllactic acid
Rattus norvegicus, Comparative Toxicogenomics Database, MeSH C017648

Effects on cell and tissue processes:
- [bis(2-ethylhexyl) 2,3,4,5-tetrabromophthalate affects cellular metabolic process] which results in decreased abundance of 3-phenyllactic acid, in Serum (PMID 38969211)
- [esculentoside A affects lactate metabolic process] which results in decreased abundance of 3-phenyllactic acid, in Plasma (PMID 33788351)
